# ECM11-GMC2 synaptonemal assembly activation factor complex
Organism: Saccharomyces cerevisiae S288C
Complex Portal accession: CPX-1407
Also called: E-G complex

Facilitates the assembly of the transverse filament of the synaptonemal complex (CPX-1387) by promoting the oligomerisation of ZIP1 (P31111). Recruited to the site of synapsis initiation complex (CPX-1386) binding where it may act to stabilise the nascent ZIP1 oligomer. ECM11 SUMOylation promotes ZIP1 assembly whilst ZIP1 promotes ECM11 SUMOylation in a positive feedback loop leading to further assembly of ZIP1, loading of ECM11-GMC2 and SUMOylation of ECM11 until the Synaptonemal complex is fully established.

Gene Ontology: synaptonemal complex assembly (GO:0007130); condensed nuclear chromosome (GO:0000794)

Components:
1. ECM11 (Protein ECM11, UniProt Q04110)
2. GMC2 (Grand meiotic recombination cluster protein 2, UniProt Q06201)

Evidence: physical interaction evidence used in manual assertion (ECO:0000353); intact:EBI-16590522